Dcbld2
Organism: Mus musculus
Protein name: Discoidin, CUB and LCCL domain-containing protein 2

Receptors in cell-cell communication lists:
Sema4b (Semaphorin-4B): listed by Baccin 2020, OmniPath ligrecextra; most lists have ligand and receptor the other way round; membrane ligand; curators' verdict: irrelevant